Prostaglandin E2 modulates F-actin stress fiber in FSS-stimulated MC3T3-E1 cells in a PKA-dependent manner
Prostaglandin E2 modulates F-actin stress fiber in FSS-stimulated MC3T3-E1 cells in a PKA-dependent manner. Xiaoyuan Gong, et al. Acta Biochim Biophys Sin (Shanghai). 2014 Jan;46(1):40-47. PMC3869295, F4

Proposed working model of extracellular PGE2 on mechanosensitivity ([Ca2+]i) of FSS-stimulated MC3T3-E1 cells PGE2 acted on EP receptor (GRCP), followed by release of Gs alpha subunit (Gs), cAMP elevation [as a consequence of the activation of adenylate cyclase (AC)], and PKA activation. The activated PKA pathway might suppress F-actin polymerization and cause the recovery of calcium response. Dash line indicates transmembrane; solid line, intramembrane.

Automatic matches of the figure's words to Homo sapiens gene names (unchecked): FZD4, NMUR1, LPAR3, LGR6, MRGPRX3, MRGPRX4, GPR151, OXER1, GPRC6A, MRGPRX1, VN1R17P, GPR166P, GRM1, GRM2, GRM3, GRM4, GRM5, GRM6, GRM7, GRM8, CASR, GABBR1, GABBR2, GPR156, GPR158, GPR179, GPRC5A, GPRC5B, GPRC5C, GPRC5D, GNAS, GNAL, PRKAR1A, PRKAR1B, PRKAR2A, PRKAR2B, PRKACA, PRKACB, PRKACG, ACTA1, ACTA2, ACTB, ACTC1, ACTG1, ACTG2
